MNXR187839: reaction in the MetaNetX namespace

Reaction: 2-ACYL-GPE + H2O = Carboxylates + sn-glycero-3-phosphoethanolamine
Not balanced or not checked.
Compounds:
- 2-ACYL-GPE (MNXM478410; seedM:cpd21851), C6H13NO7P*, charge 0, SMILES [*]C(=O)O[C@H](CO)COP(=O)([O-])OCC[NH3+]
- H2O (WATER; mnx:WATER), H2O, charge 0, SMILES [H]O[H]
- Carboxylates (MNXM496984; seedM:cpd26675), CHO2*, charge 0, SMILES [*]C(=O)O[H]
- sn-glycero-3-phosphoethanolamine (MNXM734941; chebi:143890), C5H14NO6P, charge 0, SMILES [NH3+]CCOP(=O)([O-])OC[C@H](O)CO

The same reaction in each source database:
- ModelSEED rxn48159: H2O + 2-ACYL-GPE = H+ + Glycerophosphoethanolamine + Carboxylates
